Automatic matches of the figure's words to Homo sapiens gene names (unchecked): MYD88, HMGB1, TLR5
Automatic matches of the figure's words to Mus musculus gene names (unchecked): Tlr4, Myd88, Hmgb1, Tlr5

Caption: Depicts the anti-inflammatory and immunomodulatory role of GA. GA interferes with a different pathway to exhibit anticancer properties by controlling the inflammatory microenvironment that enhances cancer progression and survival. COX-2, its downstream PGE2, and TxAS are key players controlling cancer inflammation. NF-κB affects the expression of many essential molecules in inflammation and the immune response.
Paper: Oncopreventive and oncotherapeutic potential of licorice triterpenoid compound glycyrrhizin and its derivatives: Molecular insights. Rifika Jain, et al. Pharmacol Res. 2022 Apr;178:106138-106138. PMC8857760, F2
Pathway figure: Oncopreventive and oncotherapeutic potential of licorice triterpenoid compound glycyrrhizin and its derivatives: Molecular insights
